Oxygen
Mesocricetus auratus, Comparative Toxicogenomics Database, MeSH D010100

Oxygen deficiency results in increased expression of mRNA:
- FOS, JUN, MYH7, NPPB (PMID 25281567)

Interactions in context:
- Hydrogen inhibits the reaction [Oxygen deficiency results in increased expression of FOS mRNA] (PMID 25281567)
- Hydrogen inhibits the reaction [Oxygen deficiency results in increased expression of JUN mRNA] (PMID 25281567)
- Hydrogen inhibits the reaction [Oxygen deficiency results in increased expression of MYH7 mRNA] (PMID 25281567)
- Hydrogen inhibits the reaction [Oxygen deficiency results in increased expression of NPPB mRNA] (PMID 25281567)

Effects on cell and tissue processes:
- Hydrogen inhibits the reaction [Oxygen deficiency results in increased lipid oxidation], in Heart Ventricles, Myocardium (PMID 25281567)
- Hydrogen inhibits the reaction [[Oxygen deficiency results in increased lipid oxidation] which results in increased abundance of 4-hydroxy-2-nonenal], in Heart Ventricles, Myocardium (PMID 25281567)
- Oxygen deficiency results in increased lipid oxidation, in Heart Ventricles, Myocardium (PMID 25281567)
- [Oxygen deficiency results in increased lipid oxidation] which results in increased abundance of 4-hydroxy-2-nonenal, in Heart Ventricles, Myocardium (PMID 25281567)
- Hydrogen inhibits the reaction [Oxygen deficiency results in increased positive regulation of apoptotic process], in Heart Ventricles, Myocytes, Cardiac (PMID 25281567)
- Oxygen deficiency results in increased positive regulation of apoptotic process, in Heart Ventricles, Myocytes, Cardiac (PMID 25281567)
- Hydrogen inhibits the reaction [Oxygen deficiency results in increased positive regulation of cardiac muscle hypertrophy], in Heart Ventricles, Myocytes, Cardiac (PMID 25281567)
- Oxygen deficiency results in increased positive regulation of cardiac muscle hypertrophy, in Heart Ventricles, Myocytes, Cardiac (PMID 25281567)
- Hydrogen inhibits the reaction [Oxygen deficiency results in increased positive regulation of superoxide anion generation], in Heart Ventricles, Myocardium (PMID 25281567)
- Oxygen deficiency results in increased positive regulation of superoxide anion generation, in Heart Ventricles, Myocardium (PMID 25281567)
